Mannopine biosynthesis: steps and enzymes across species

Class: Opine metabolism. Curated in 2 organisms.

Members:
- Agropine synthesis reductase (EC 1.-.-.-), 3 proteins
Regulators:
- Probable opine utilization operon repressor, 1 protein
